Regulon: GlmR regulon
Species: Shewanella baltica OS155
Database: RegPrecise 3
Biological process: Lipopolysaccharide biosynthesis
Effector: Glucosamine-6-phosphate
Regulator family: DeoR
Regulator locus tag: Sbal_4362
Regulog: GlmR - Shewanellaceae
Regulator type: Transcription factor
Regulation mode: repressor
Size: 2 genes in 1 operons
Method: comparative genomics reconstruction; positions are relative to the first gene's start codon

Regulated operons:
Operon glmR-glmS
  Site: ATCTTTCGAATCGAAACTT at -33 (score 6.6)
  glmR (Sbal_4362): Transcriptional regulator of glmS gene, DeoR family
  glmS (Sbal_4361): Glucosamine--fructose-6-phosphate aminotransferase [isomerizing] (EC 2.6.1.16)
